# Carnitine palmitoyltransferase II deficiency
KEGG disease H01982
Category: Inherited metabolic disorder, Mitochondrial disease

Carnitine palmitoyltransferase II (CPT2) deficiency is an inherited disorder of mitochondrial long-chain fatty-acid oxidation. Three distinct clinical manifestations of CPT2 deficiency have been defined including a mild adult onset myopathy, a severe infantile disorder and a lethal neonatal form.

## Genes
- CPT2 (carnitine palmitoyltransferase 2)

## Pathways
- Fatty acid degradation (hsa00071)

## Networks
- beta-Oxidation in mitochondria (nt06020)

## Parent group
- Disorders of mitochondrial fatty-acid oxidation
- Secondary hyperammonemia
- Mitochondrial disease
- Disorders of carnitine transport and the carnitine cycle

## Classification
- Human diseases in ICD-11 classification > 05 Endocrine, nutritional or metabolic diseases > Metabolic disorders > Inborn errors of metabolism > 5C52  Inborn errors of lipid metabolism
- Pathway-based classification of diseases > Lipid/glycolipid metabolism > nt06020  beta-Oxidation in mitochondria

## Cross-references
- ICD-11: 5C52.00
- MeSH: C563461 C563462 C563463
- OMIM: 600649 608836 255110

## References
- Bonnefont JP et al. Molecular analysis of carnitine palmitoyltransferase II deficiency with hepatocardiomuscular expression. Am J Hum Genet 58:971-8 (1996) PMID:8651281
- Isackson PJ et al. CPT2 gene mutations resulting in lethal neonatal or severe infantile carnitine palmitoyltransferase II deficiency. Mol Genet Metab 94:422-7 (2008) doi:10.1016/j.ymgme.2008.05.002
